Cytochrome b (gene cytb, UniProt C1K0L0, BMDBP01522)

Organism: Bos taurus
Type: enzyme
General function: Energy production and conversion

Associated metabolites
Iron; Heme